MNXR167281: reaction in the MetaNetX namespace

Reaction: tetradecanoyl-CoA + 1-(9Z-octadecenoyl)-sn-glycero-3-phosphate = 1-(9Z)-octadecenoyl-2-tetradecanoyl-sn-glycero-3-phosphate + CoA
Mass and charge balanced.
Compounds:
- tetradecanoyl-CoA (MNXM1104283; chebi:57385), C35H58N7O17P3S, charge -4, SMILES CCCCCCCCCCCCCC(=O)SCCNC(=O)CCNC(=O)[C@H](O)C(C)(C)COP(=O)([O-])OP(=O)([O-])OC[C@H]1O[C@@H](N2C=NC3=C2N=CN=C3N)[C@H](O)[C@@H]1OP(=O)([O-])[O-]
- 1-(9Z-octadecenoyl)-sn-glycero-3-phosphate (MNXM734215; chebi:74544), C21H39O7P, charge -2, SMILES CCCCCCCC/C=C\CCCCCCCC(=O)OC[C@@H](O)COP(=O)([O-])[O-]
- 1-(9Z)-octadecenoyl-2-tetradecanoyl-sn-glycero-3-phosphate (MNXM66658; chebi:74579), C35H65O8P, charge -2, SMILES CCCCCCCC/C=C\CCCCCCCC(=O)OC[C@H](COP(=O)([O-])[O-])OC(=O)CCCCCCCCCCCCC
- CoA (MNXM727276; chebi:57287), C21H32N7O16P3S, charge -4, SMILES CC(C)(COP(=O)([O-])OP(=O)([O-])OC[C@H]1O[C@@H](N2C=NC3=C2N=CN=C3N)[C@H](O)[C@@H]1OP(=O)([O-])[O-])[C@@H](O)C(=O)NCCC(=O)NCCS

The same reaction in each source database:
- Rhea 37171: 1-(9Z-octadecenoyl)-sn-glycero-3-phosphate + tetradecanoyl-CoA = 1-(9Z)-octadecenoyl-2-tetradecanoyl-sn-glycero-3-phosphate + CoA
